gja1a (ZFIN:ZDB-GENE-050616-10)
GO-CAM causal activity model. Organism: Danio rerio.

Annotated activities:
- gja1a has gap junction channel activity [genetic interaction: PMID 19808035]
Other statements:
- gja1a (located in gap junction) [genetic interaction: PMID 19808035]
- gja1a (located in plasma membrane) [genetic interaction: PMID 19808035]